A glycan

## Properties
Mass: 1938.7 (Cer)
Composition: (Gal)2 (GalNAc)1 (Glc)1 (Neu5Ac)2 (Neu5Ac9Ac)2 (Cer)1

The glycan described above: GQ1b-9OAc
KEGG glycan G03808
Also called: (Gal)2 (GalNAc)1 (Glc)1 (Neu5Ac)2 (Neu5Ac9Ac)2 (Cer)1

## Cross-references
CCSD
GlyTouCan: G56268BR
JCGGDB: JCGG-STR001831
